LPS core biosynthesis in Haemophilus influenzae (strain ATCC 51907 / DSM 11121 / KW20 / Rd)

Class: Bacterial outer membrane biogenesis

Member: 3-deoxy-D-manno-octulosonic acid kinase, gene kdkA (HI_0260.1), UniProt O86224, EC 2.7.1.166
  an alpha-Kdo-(2->6)-lipid IVA + ATP = a 4-O-phospho-alpha-Kdo-(2->6)-lipid IVA + ADP + H(+) [RHEA:74271] PMID:10531340
  Location: Cell inner membrane; Peripheral membrane protein; Cytoplasmic side
Member: Lipopolysaccharide core heptosyltransferase OpsX, gene opsX (HI_0261), UniProt Q57336, EC 2.-.-.-
  Function: Catalyzes heptose transfer to the lipopolysaccharide core. It transfers the first L-glycero-D-manno-heptose to the phosphorylated 3-deoxy-alpha-D-manno-octulosonic acid (Kdo-P) of the inner core.
  Evidence for the pathway: curator inference (PMID:16109967)
Member: 3-deoxy-D-manno-octulosonic acid transferase, gene waaA (HI_0652), UniProt P44806, EC 2.4.99.12
  lipid IVA (E. coli) + CMP-3-deoxy-beta-D-manno-octulosonate = alpha-Kdo-(2->6)-lipid IVA (E. coli) + CMP + H(+) [RHEA:28066] PMID:10952982, PMID:9195966
  Location: Cell inner membrane; Single-pass membrane protein; Cytoplasmic side
  Function: Involved in lipopolysaccharide (LPS) biosynthesis. Catalyzes the transfer of a single 3-deoxy-D-manno-octulosonate (Kdo) residue from CMP-Kdo to lipid IV(A), the tetraacyldisaccharide-1,4'-bisphosphate precursor of lipid A. Is strictly monofunctional, i.e. is capable of adding only a single Kdo residue to the acceptor lipid.
